MNXR170139: reaction in the MetaNetX namespace

Reaction: benzylthiol + O2 = H2O2 + benzothialdehyde
Mass and charge balanced.
Compounds:
- benzylthiol (MNXM129260; chebi:137674), C7H8S, charge 0, SMILES SCC1=CC=CC=C1
- O2 (MNXM735438; chebi:15379), O2, charge 0, SMILES O=O
- H2O2 (MNXM732620; chebi:16240), H2O2, charge 0, SMILES [H]OO[H]
- benzothialdehyde (MNXM745333; chebi:137675), C7H6S, charge 0, SMILES S=CC1=CC=CC=C1

The same reaction in each source database:
- Rhea 53792: benzylthiol + O2 = benzothialdehyde + H2O2
